MIR596: innate immunity interactions
Curated in InnateDB. Organism: Homo sapiens.

- EGR1 interacts with MIR596 (physical association; MIR596 dna). chromatin immunoprecipitation assay, lymphocyte, chronic myeloid leukemia cell line, PMID 20811575